mir430c-16 (ZFIN:ZDB-MIRNAG-090929-228)
Organism: Danio rerio
Type: Gene Ontology causal activity model

Annotated activities:
- dre-mir-430c-16 acts causally upstream of or within ventricular system development [genetic interaction: PMID 20448148]